Organism: Homo sapiens
Location: Membrane; Multi-pass membrane protein
General function: Involved in ion channel activity
Specific function: Odorant signal transduction is probably mediated by a G- protein coupled cascade using cAMP as second messenger. The olfactory channel can be shown to be activated by cyclic nucleotides which leads to a depolarization of olfactory sensory neurons
Domains: cNMP_binding (PF00027), Ion_trans (PF00520)

Associated metabolites
Cyclic AMP

Gene Ontology
Component: membrane; cell part
Function: ion channel activity; transporter activity; transmembrane transporter activity; substrate-specific transmembrane transporter activity; ion transmembrane transporter activity
Process: transmembrane transport; ion transport; transport; establishment of localization

References
PMID 15489334, PMID 16959974, PMID 7532814

Protein: Cyclic nucleotide-gated olfactory channel (gene CNGA2, UniProt Q16280, HMDBP08118); also called CNG channel alpha-2, CNG-2, CNG2, Cyclic nucleotide-gated cation channel 2, Cyclic nucleotide-gated channel alpha-2